Organism: Pseudomonas aeruginosa PAO1
Location: Outer Membrane Vesicle
Specific function: lipopolysaccharide binding

Gene Ontology
Component: cell outer membrane; integral component of membrane
Function: lipopolysaccharide binding

Protein: PhoP/Q and low Mg2+ inducible outer membrane protein H1 precursor (oprH, PA1178)